Compound: S-(2-Methylpropanoyl)-dihydrolipoamide
KEGG compound C04424
Also called: S-(2-Methylpropionyl)-dihydrolipoamide

[Properties]
* Formula: C12H23NO2S2
* Exact mass: 277.1170
* Mol weight: 277.45

[Classification]
* Lipids > FA  Fatty acyls > FA08 Fatty amides > FA0801 Primary amides

[Cross-references]
* PubChem: 7056
* ChEBI: 17577
* LIPIDMAPS: LMFA08010022
* NIKKAJI: J2.751.122H
